EC 5.1.1.1: alanine racemase (BRENDA) (part 6 of 8)
Reaction: L-alanine = D-alanine

Protein in Acinetobacter baumannii: isolated from a urine specimen of a patient hospitalized in Busan, Republic of Korea, gene alr [Nguyen 2013]; D0C5Y6 [Davis 2014]
Natural substrates and products in Acinetobacter baumannii: L-alanine <=> D-alanine [Nguyen 2013, Davis 2014]
Substrates and products in Acinetobacter baumannii: D-alanine <=> L-alanine [Davis 2014]
Cofactors in Acinetobacter baumannii: pyridoxal 5'-phosphate (dependent on) [Nguyen 2013]; there is no additional density in the AlrAba structure consistent with the presence of any additional ligands besides pyridoxal 5'-phosphate [Davis 2014]; pyridoxal 5'-phosphate (PLP, dependent on. The PLP-binding motif containing the catalytic Lys34 (sequence SMVKANAYGHG) is largely conserved between the various enzymes. The essential PLP cofactor is covalently bound to Lys34 via an internal aldimine linkage and extends towards the centre of the alpha/beta-barrel. The pyridine N1 of the PLP ring is stabilized by hydrogen bonding to Arg209, which is further stabilized by interactions with His159. The phosphate tail of PLP is stabilized by several residues from one monomer. The OP1 of the phosphate group hydrogen bonds to Ile212 and Tyr38, OP2 hydrogen bonds to Try341 and OP3 hydrogen bonds to Ile212 and Ser190. Arg132 is not within hydrogen-bonding distance of PLP in the AlrAba structure) [Davis 2014]
KM in Acinetobacter baumannii: 0.56 mM for D-alanine (pH not specified in the publication, 30°C) [Davis 2014]
Function in Acinetobacter baumannii: physiological function (alanine racemase catalyzes the racemization of L-alanine to D-alanine, which is a key component of the peptidoglycan layer, especially in cross-linking the bacterial cell walls) [Nguyen 2013]; malfunction (inhibition of the enzyme is lethal to prokaryotes) [Davis 2014]; enzyme structure comparisons, active site structure, overview [Davis 2014]; physiological function (the enzyme is responsible for racemization between enantiomers of alanine, D-alanine is an essential component of the bacterial cell wall) [Davis 2014]
Subunits in Acinetobacter baumannii: x * 42000, recombinant His7-tagged enzyme, SDS-PAGE [Nguyen 2013]; dimer (enzyme structure comparisons, overview) [Davis 2014]
Molecular weight in Acinetobacter baumannii: 42000 Da (x * 42000, recombinant His7-tagged enzyme, SDS-PAGE) [Nguyen 2013]
Temperature optimum in Acinetobacter baumannii: 30 °C (assay at) [Davis 2014]
Crystal structure in Acinetobacter baumannii: purified recombinant enzyme, hanging drop vapour diffusion method, mixing of 0.001 ml of 9 mg/ml protein in 25 mM Tris-HCl, pH 7.5, 15 mM NaCl, 10% v/v glycerol, 3 mM 2-mercaptoethanol, and 0.1 mM pyridoxal-5'-phosphate, with 0.001 ml of reservoir solution containing 2% v/v Tacsimate pH 5.0, 0.1 M sodium citrate tribasic dihydrate, pH 5.5, 16% w/v PEG 3350, equilibration against 1 ml of reservoir solution, method optimization, 2 days, X-ray diffraction structure determination and analysis at 2.3 A resolution [Nguyen 2013]; purified recombinant enzyme, sitting drop vapour diffusion, 6 mg/ml protein solution is mixed with crystallization solution containing 100 mM MES, pH 6.0, 200 mM CaCl2, and 20% PEG 6000, 4 days, X-ray diffraction structure determination and analysis at 1.9 A resolution, molecular replacement using the ligand- and water-free monomer structure of Pseudomonas aeruginosa as the search model [Davis 2014]
Cloning in Acinetobacter baumannii: gene alr from strain OXA-23, DNA and amino acid sequence determination and analysis, expression of recombinant N-terminally His7-tagged enzyme in Escherichia coli strain BL21(DE3) [Nguyen 2013]; gene alr, recombinant expression in Escherichia coli strain BL21(DE3) [Davis 2014]
Purification in Acinetobacter baumannii: recombinant His7-tagged enzyme from Escherichia coli strain BL21(DE3) by nickel affinity and anion exchange chromatographyy [Nguyen 2013]; recombinant enzyme from Escherichia coli strain BL21(DE3) by hydrophobic interaction and anion-exchange chromatography, gel filtration, and ultrafiltration [Davis 2014]
Application in Acinetobacter baumannii: drug development (the enzyme is an attractive target for antimicrobial drug development) [Nguyen 2013]; drug development (the enzyme is a target for antibiotic drug development, especially the dimer interface a potential target for structure-aided drug design) [Davis 2014]
Names used in Acinetobacter baumannii: ALR [Nguyen 2013, Davis 2014]; AlrAba [Davis 2014]

Protein in Mycolicibacterium smegmatis: studied in [Halouska 2007, Azam 2016]
Natural substrates and products in Mycolicibacterium smegmatis: L-alanine -> D-alanine (a major component of the alanine pathway, D-alanine is a major component in cell wall synthesis) [Halouska 2007]; L-alanine <=> D-alanine [Azam 2016]
Cofactors in Mycolicibacterium smegmatis: pyridoxal 5'-phosphate (PLP, dependent on) [Azam 2016]
Inhibitors (-) in Mycolicibacterium smegmatis: D-cycloserine [Halouska 2007, Azam 2016]; 2-(2-chloro-4-nitrophenyl)-4-(2,3-dihydro-1H-inden-2-yl)-1,2,4-thiadiazolidine-3,5-dione [Azam 2016]; 2-(2-chloro-4-nitrophenyl)-4-(cyclopropylmethyl)-1,2,4-thiadiazolidine-3,5-dione [Azam 2016]; 2-(2-chloro-6-methylphenyl)-4-(cyclopropylmethyl)-1,2,4-thiadiazolidine-3,5-dione [Azam 2016]; 2-(3,5-dimethyl-1,2-oxazol-4-yl)-4-(4-fluorophenyl)-1,2,4-thiadiazolidine-3,5-dione [Azam 2016]; 2-(3-chloro-4-fluorophenyl)-4-(2,3-dihydro-1H-inden-2-yl)-1,2,4-thiadiazolidine-3,5-dione [Azam 2016]; 4-(2,3-dihydro-1H-inden-2-yl)-2-[(3-ethylphenyl)methyl]-1,2,4-thiadiazolidine-3,5-dione [Azam 2016]; 4-(cyclopropylmethyl)-2-(3,5-dimethyl-1,2-oxazol-4-yl)-1,2,4-thiadiazolidine-3,5-dione [Azam 2016]; 4-(cyclopropylmethyl)-2-[2-(trifluoromethyl)phenyl]-1,2,4-thiadiazolidine-3,5-dione [Azam 2016]; 4-methyl-2-(naphthalen-1-yl)-1,2,4-thiadiazolidine-3,5-dione [Azam 2016]; 4-methyl-2-phenyl-1,2,4-thiadiazolidine-3,5-dione [Azam 2016]; 4-[4-(propan-2-yl)phenyl]-2-[4-[(trifluoromethyl)sulfanyl]phenyl]-1,2,4-thiadiazolidine-3,5-dione [Azam 2016]; chlorovinylglycine [Azam 2016]; O-carbamoyl-D-serine [Azam 2016]
Function in Mycolicibacterium smegmatis: evolution (alanine racemase is a fold type III pyridoxal 5'-phosphate-dependent amino acid racemase enzyme) [Azam 2016]
Application in Mycolicibacterium smegmatis: medicine (drug target against Mycobacterium tuberculosis) [Halouska 2007]
Names used in Mycolicibacterium smegmatis: D-alanine racemase [Halouska 2007]; ALR [Azam 2016]

Protein in Streptomyces coelicolor: alr (O86786) [Tassoni 2017]
Natural substrates and products in Streptomyces coelicolor: L-alanine <=> D-alanine [Tassoni 2017]
Cofactors in Streptomyces coelicolor: pyridoxal 5'-phosphate (PLP, dependent on, binding structure analysis: the phosphate group of the pyridoxal 5'-phosphate is stabilized by hydrogen bonds with the side chains of Tyr50, Ser222 and Tyr374, and with the backbone of Gly239, Ser222, and Ile240. The pyridine ring of the PLP is stabilized by a hydrogen bond between the N-1 of the cofactor and Nepsilon of Arg237. The C2A of the PLP also interacts with oxygen Q1 of the carboxylated Lys141. All residues stabilizing the PLP cofactor (Tyr50, Ser222, Gly239, Ile240, Arg237, Tyr374) are conserved among Alr proteins. But the AlrSco lacks one important hydrogen bond between Arg148 and the phenolic oxygen of the PLP molecule) [Tassoni 2017]
Inhibitors (-) in Streptomyces coelicolor: D-cycloserine (structural features such as the hinge angle or the surface area between the monomers do not contribute to D-cycloserine resistance, binding structure analysis, overview) [Tassoni 2017]; propionate (binding structure analysis, overview) [Tassoni 2017]
Specific activity in Streptomyces coelicolor: 66 µmol/min/mg (racemization of L- to D-Ala, purified enzyme, pH 7.0, 22°C) [Tassoni 2017]; 104 µmol/min/mg (racemization of D- to L-Ala, purified enzyme, pH 7.0, 22°C) [Tassoni 2017]
Function in Streptomyces coelicolor: evolution (the enzyme belongs to the Fold Type III of pyridoxal 5'-phosphate-dependent enzymes) [Tassoni 2017]; structure-function realtionship analysis, overview [Tassoni 2017]; physiological function (the conversion of L-alanine (L-Ala) into D-alanine (D-Ala) in bacteria is performed by pyridoxal 5'-phosphate-dependent enzymes, alanine racemases. D-Ala is an essential component of the bacterial peptidoglycan and hence required for survival) [Tassoni 2017]
Source tissue in Streptomyces coelicolor: mycelium [Tassoni 2017]
Subunits in Streptomyces coelicolor: homodimer (2 * 43400, recombinant enzyme, SDS-PAGE) [Tassoni 2017]; enzyme Alr is a homodimer with residues from both monomers contributing to the active site. There are two active sites per dimer, which are located at the interface between each alpha/beta-barrel of one subunit and the C-terminal domain of the other. The catalytic core consists of the pyridoxal 5'-phosphate cofactor, a Lys, and a Tyr, which is contributed by the other subunit. The cofactor is bound through an internal aldimine bond to the amino group of Lys46, located at the C-terminal side of the first beta-strand of the alpha/beta-barrel. The side chain of the catalytic Lys46 points out of the alpha/beta-barrel, towards the C-terminal domain of the interacting subunit, and in particular, towards Tyr283'. The phosphate group of the pyridoxal-5'-phosphate is stabilized by hydrogen bonds with the side chains of Tyr50, Ser222 and Tyr374, and with the backbone of Gly239, Ser222, and Ile240 [Tassoni 2017]
Molecular weight in Streptomyces coelicolor: 83000 Da (gel filtration, recombinant enzyme) [Tassoni 2017]
pH optimum in Streptomyces coelicolor: 7 (assay at) [Tassoni 2017]
Temperature optimum in Streptomyces coelicolor: 22 °C (assay at room temperature) [Tassoni 2017]
Thermal stability in Streptomyces coelicolor: 95 °C (purified recombinant enzyme, pH 7.0, 3 min, inactivation) [Tassoni 2017]
Crystal structure in Streptomyces coelicolor: purified recombinant N-terminally His-tagged enzyme free, or in complex with inhibitors D-cycloserine and propionate, sitting drop vapor diffusion, mixing of 0.001 ml of 20 mg/ml protein solution with 0.001 ml of crystallization solution containing 0.1 M Bis-Tris propane, pH 8.5, 0.2 M NaBr, 20% w/v PEG 3350, 38 days, X-ray diffraction structure determination and analysis at 2.8 A for the free enzyme, and at 1.51-1.64 A resolution for the enzyme complexes, model building [Tassoni 2017]
Cloning in Streptomyces coelicolor: gene alr, sequence comparisons, recombinant expression of N-terminally His6-tagged enzyme in Escherichia coli strain BL21 Star (DE3)pLysS [Tassoni 2017]
Purification in Streptomyces coelicolor: recombinant N-terminally His6-tagged enzyme from Escherichia coli strain BL21 Star (DE3)pLysS by nickel affinity chromatography [Tassoni 2017]
Names used in Streptomyces coelicolor: ALR [Tassoni 2017]

Protein in Aquifex pyrophilus: studied in [Kim 2000]
Substrates and products in Aquifex pyrophilus: L-2-aminobutyric acid -> D-2-aminobutyric acid (18% of the activity with L-Ala) [Kim 2000]; L-Ala -> D-Ala [Kim 2000]; L-Ser -> D-Ser (50% of the activity with L-Ala) [Kim 2000]
Cofactors in Aquifex pyrophilus: pyridoxal 5'-phosphate (1 mol per mol of enzyme) [Kim 2000]
KM in Aquifex pyrophilus: 1.8 mM for D-Ala (90°C, pH 9.5) [Kim 2000]
kcat in Aquifex pyrophilus: 24.8 s-1 for D-Ala (90°C, pH 9.5) [Kim 2000]
Subunits in Aquifex pyrophilus: dimer [Kim 2000]
Molecular weight in Aquifex pyrophilus: 80000 Da (gel filtration) [Kim 2000]
pH optimum in Aquifex pyrophilus: 9.5 [Kim 2000]
pH range in Aquifex pyrophilus: 7-11 (pH 7.0: about 75% of maximal activity, pH 11.0: about 75% of maximal activity) [Kim 2000]
Temperature optimum in Aquifex pyrophilus: 90 °C [Kim 2000]
Temperature range in Aquifex pyrophilus: 35-100 °C (35°C: about 75% of maximal activity, 100°C: about 55% of maximal activity) [Kim 2000]
Thermal stability in Aquifex pyrophilus: 85 °C (1 h, no denaturation) [Kim 2000]; 95 °C (pH 8.0, 50 mM Tris-HCl, 0.5 M sodium phosphate, maintains more than 90% of its activity after 2 h) [Kim 2000]
Organic solvents in Aquifex pyrophilus: acetonitrile (50%, enzyme maintains more than 90% of its activity) [Kim 2000]; guanidine-HCl (4 M, maintains more than 60% of its activity) [Kim 2000]; isopropanol (50%, enzyme maintains more than 30% of its activity) [Kim 2000]; urea (2 M, maintains more than 60% of its activity) [Kim 2000]
Cloning in Aquifex pyrophilus: expression in Escherichia coli as a His-tagged protein [Kim 2000]

Protein in Cellana grata: studied in [Yokoyama 2006]
Substrates and products in Cellana grata: D-alanine <=> L-alanine [Yokoyama 2006]; L-alanine <=> D-alanine [Yokoyama 2006]
Cofactors in Cellana grata: not activated by pyridoxal 5'-phosphate [Yokoyama 2006]
Inhibitors (-) in Cellana grata: aminooxyacetic acid [Yokoyama 2006]; hydroxylamine [Yokoyama 2006]; phenylhydrazine [Yokoyama 2006]
KM in Cellana grata: Vmax 110 micromol/min/mg D-alanine [Yokoyama 2006]; Vmax 323 micromol/min/mg L-alanine [Yokoyama 2006]; 20.4 mM for D-alanine (HPLC analysis) [Yokoyama 2006]; 43 mM for L-alanine (HPLC analysis) [Yokoyama 2006]
Specific activity in Cellana grata: 288 units/mg [Yokoyama 2006]
Source tissue in Cellana grata: muscle [Yokoyama 2006]
Subunits in Cellana grata: monomer (1 * 40500, SDS-PAGE) [Yokoyama 2006]
Molecular weight in Cellana grata: 40500 Da (SDS-PAGE) [Yokoyama 2006]; 41400 Da (gel filtration) [Yokoyama 2006]
pH optimum in Cellana grata: 9 [Yokoyama 2006]
pI in Cellana grata: 5.2 (isoelectric focusing) [Yokoyama 2006]
Purification in Cellana grata: alanine racemase is purified from the muscle of C. grata by using Toyopearl DEAE, Toyopearl Butyl, Hydroxyapatite and Sephacryl S200 column chromatographies. [Yokoyama 2006]
Names used in Cellana grata: alanine racemase [Yokoyama 2006]

Protein in Wolbachia pipientis: aar (Q73GL9) (endosymbiont of Drosophila melanogaster) [Ferla 2017]
Natural substrates and products in Wolbachia pipientis: L-alanine <=> D-alanine [Ferla 2017]; the enzyme is a physiologically bifunctional alanine/glutamate racemase (EC 5.1.1.1/EC 5.1.1.3), it is not highly active, but it is clearly sufficient. The metC encoded L-alanine/L-glutamate racemase is a multifunctional CBL/ALR. CBL (EC 4.4.1.13) activity is no longer required in these bacteria [Ferla 2017]
Cofactors in Wolbachia pipientis: pyridoxal 5'-phosphate [Ferla 2017]
KM in Wolbachia pipientis: Michaelis-Menten steady-state kinetics [Ferla 2017]; 3.8 mM for L-alanine (recombinant His-tagged enzyme, pH 8.0, 37°C) [Ferla 2017]
kcat in Wolbachia pipientis: 2.3 s-1 for L-alanine (recombinant His-tagged enzyme, pH 8.0, 37°C) [Ferla 2017]
kcat/KM in Wolbachia pipientis: 0.605 mM-1 s-1 for L-alanine (recombinant His-tagged enzyme, pH 8.0, 37°C) [Ferla 2017]
Function in Wolbachia pipientis: evolution (several bacteria with reduced genomes lack alr, encoding alanine racemase, but contain metC encoding cystathionine beta-lyase (CBL, EC 4.4.1.13), which, in these organisms, is a multifunctional CBL/ALR. CBL activity is no longer required in these bacteria. Primordial-like enzymes may be an essential part of the adaptive strategy associated with streamlining) [Ferla 2017]; metabolism (several bacteria with reduced genomes lack alr, encoding alanine racemase, but contain metC encoding cystathionine beta-lyase (CBL, EC 4.4.1.13), which, in these organisms, is a multifunctional CBL/ALR. CBL activity is no longer required in these bacteria) [Ferla 2017]
pH optimum in Wolbachia pipientis: 8 (assay at) [Ferla 2017]
Temperature optimum in Wolbachia pipientis: 37 °C (assay at) [Ferla 2017]
Cloning in Wolbachia pipientis: gene metC, phylogenetic analysis, the recombinant His6-tagged enzyme wMelCBL is overexpressed in a metC-deficient DELTAmetC Escherichia coli mutant strain and can complement it. The enzyme rescues the alanine racemase knockout, Escherichia coli strain MB2795 (DELTAalrDELTAdadX), as quickly as expressing Escherichia coli ALR itself. Recombinant production of His6-tagged enzyme in a soluble form [Ferla 2017]
Names used in Wolbachia pipientis: AAR [Ferla 2017]; ARL [Ferla 2017]; CBL/ALR [Ferla 2017]; cystathionine beta-lyase [Ferla 2017]; MetC [Ferla 2017]; see also EC 4.4.1.13 and EC 5.1.1.3 [Ferla 2017]; wMelCBL [Ferla 2017]

Protein in Shigella dysenteriae: alr (Q932V0) [Yokoigawa 2001]
Substrates and products in Shigella dysenteriae: L-Ala <=> D-Ala [Yokoigawa 2001]; L-Ser <=> D-Ser (2% of the activity with L-Ala) [Yokoigawa 2001]
Cofactors in Shigella dysenteriae: pyridoxal 5'-phosphate (cofactor) [Yokoigawa 2001]
Inhibitors (-) in Shigella dysenteriae: Sodium borohydride (reduction of the enzyme by dialysis with sodium borohydride, the reduced enzyme is catalytically inactive and addition of pyridoxal 5'-phosphate does not reverse the inactivation) [Yokoigawa 2001]
KM in Shigella dysenteriae: 10 mM for D-Ala (pH 8.3, 30°C) [Yokoigawa 2001]; 20 mM for L-Ala (pH 8.3, 30°C) [Yokoigawa 2001]
Specific activity in Shigella dysenteriae: 209 µmol/min/mg (L-Ala, 30°C) [Yokoigawa 2001]
Subunits in Shigella dysenteriae: monomer (1 * 43000, SDS-PAGE) [Yokoigawa 2001]; the monomeric enzyme interacts with other monomers in the presence of substrate [Yokoigawa 2001]
Molecular weight in Shigella dysenteriae: 43000 Da (1 * 43000, SDS-PAGE) [Yokoigawa 2001]; 46000 Da (gel filtration) [Yokoigawa 2001]
pH optimum in Shigella dysenteriae: 8-10 [Yokoigawa 2001]
Temperature optimum in Shigella dysenteriae: 50 °C (in presence or absence of pyridoxal 5'-phosphate) [Yokoigawa 2001]
Thermal stability in Shigella dysenteriae: 40 °C (1 h, quick loss of activity in absence of pyridoxal 5'-phosphate) [Yokoigawa 2001]; 50 °C (the enzyme is stabilized up to 50°C in presence of 0.4 mM pyridoxal 5'-phosphate) [Yokoigawa 2001]
Storage in Shigella dysenteriae: -80°C, over 60 days [Yokoigawa 2001]; 4°C, 3 weeks [Yokoigawa 2001]
Cloning in Shigella dysenteriae: expression in Escherichia coli JM109 [Yokoigawa 2001]

Protein in Bacillus cereus: motile strain isolated from gnocchi [Venir 2014]; studied in [Azam 2016]
Natural substrates and products in Bacillus cereus: L-alanine <=> D-alanine [Venir 2014, Azam 2016]
Cofactors in Bacillus cereus: pyridoxal 5'-phosphate (PLP, dependent on) [Azam 2016]
Inhibitors (-) in Bacillus cereus: D-cycloserine (an alanine racemase inhibitor) [Venir 2014]; (1-aminoethyl)boronic acid [Azam 2016]; (6R)-3-[(D-alanyloxy)methyl]-8-oxo-7-[2-(thiophen-2-yl)acetamido]-5-thia-1-azabicyclo[4.2.0]oct-2-ene-2-carboxylic acid [Azam 2016]; alafosfalin [Azam 2016]; chlorovinylglycine [Azam 2016]; D-cycloserine [Azam 2016]; O-carbamoyl-D-serine [Azam 2016]
Function in Bacillus cereus: physiological function (involvement of alanine racemase in germination of Bacillus cereus spores lacking an intact exosporium. L-Alanine-mediated germination of food isolated Bacillus cereus DSA 1 spores, which lack an intact exosporium, is increased in the presence of D-cycloserine, an alanine racemase inhibitor, reflecting the activity of the Alr enzyme, capable of converting L-alanine to the germination inhibitor D-alanine, contribution of alanine racemase to the autoinhibition of Bacillus cereus spore germination) [Venir 2014]; evolution (alanine racemase is a fold type III pyridoxal 5'-phosphate-dependent amino acid racemase enzyme) [Azam 2016]
Source tissue in Bacillus cereus: spore (DSA 1 spores lack an intact exosporium) [Venir 2014]
Subunits in Bacillus cereus: x * 43660, sequence calculation [Venir 2014]
Molecular weight in Bacillus cereus: 43660 Da (x * 43660, sequence calculation) [Venir 2014]
pH optimum in Bacillus cereus: 8.5 (assay at) [Venir 2014]
Temperature optimum in Bacillus cereus: 30 °C (assay at) [Venir 2014]
Names used in Bacillus cereus: ALR [Venir 2014, Azam 2016]

Protein in Acidiphilium organovorum: 13H [Seow 1998]
Substrates and products in Acidiphilium organovorum: L-Ala <=> D-Ala (highly specific for Ala) [Seow 1998]
Cofactors in Acidiphilium organovorum: pyridoxal 5'-phosphate (1 mol of enzyme contains 2 mol of cofactor) [Seow 1998]
Inhibitors (-) in Acidiphilium organovorum: D-penicillamine (1 mM, 79% inhibition) [Seow 1998]; hydroxylamine (1 mM, 68% inhibition) [Seow 1998]; L-Penicillamine (1 mM, 28% inhibition) [Seow 1998]; NaBH4 (0.5 M, loss of activity) [Seow 1998]
KM in Acidiphilium organovorum: 3.8 mM for D-Ala (pH 9.0) [Seow 1998]; 7.9 mM for L-Ala (pH 9.0) [Seow 1998]
Specific activity in Acidiphilium organovorum: 191 µmol/min/mg [Seow 1998]
Localisation in Acidiphilium organovorum: cytoplasm [Seow 1998]
Subunits in Acidiphilium organovorum: dimer (2 * 33000, SDS-PAGE) [Seow 1998]
Molecular weight in Acidiphilium organovorum: 33000 Da (2 * 33000, SDS-PAGE) [Seow 1998]; 65000 Da (gel filtration) [Seow 1998]
pH optimum in Acidiphilium organovorum: 9 [Seow 1998]
Temperature optimum in Acidiphilium organovorum: 50-60 °C [Seow 1998]
Thermal stability in Acidiphilium organovorum: 65 °C (30 min, no loss of activity) [Seow 1998]; 70 °C (30 min, enzyme loses most of its activity) [Seow 1998]

Protein in Streptococcus pneumoniae: alr (P0A2W8) [Strych 2007, Im 2011]
Natural substrates and products in Streptococcus pneumoniae: D-alanine <=> L-alanine [Strych 2007]
Substrates and products in Streptococcus pneumoniae: L-alanine -> D-alanine [Im 2011]
Cofactors in Streptococcus pneumoniae: pyridoxal 5'-phosphate [Im 2011]
KM in Streptococcus pneumoniae: Vmax for the racemization (D- to L-alanine and L- to D-alanine) is 87.0 and 84.8 U/mg, respectively. [Strych 2007]; 2.1 mM for D-alanine (at 23°C) [Strych 2007]
Subunits in Streptococcus pneumoniae: dimer [Strych 2007]; homodimer (x-ray crystallography) [Im 2011]
Molecular weight in Streptococcus pneumoniae: 39850 Da (SDS-PAGE) [Strych 2007]
Crystal structure in Streptococcus pneumoniae: sitting drop vapor diffusion method [Strych 2007]; sitting drop vapor diffusion method, at 4°C in 1.2 M sodium citrate, 0.1 M MES, pH 7.2, and 10% (v/v) glycerol [Im 2011]
Cloning in Streptococcus pneumoniae: expression in Escherichia coli [Strych 2007]; expressed in Escherichia coli BL21(DE3) pLysS cells [Im 2011]
Purification in Streptococcus pneumoniae: purified to electrophoretic homogeneity [Strych 2007]; ammonium sulfate precipitation, anion-exchange chromatography, hydrophobic interaction chromatography, and gel filtration [Im 2011]
Application in Streptococcus pneumoniae: medicine (since it is absent in humans, this enzyme is an attractive target for the development of drugs against Streptococcus pneumoniae and other bacterial pathogens) [Im 2011]
Names used in Streptococcus pneumoniae: alanine racemase [Strych 2007]; ALR [Im 2011]

Protein in Helicobacter pylori: Q1XG01 (NCTC 11637) [Saito 2007]; Q1XG01 [Priyadarshi 2009]
Natural substrates and products in Helicobacter pylori: L-alanine <=> D-alanine [Saito 2007, Priyadarshi 2009]
Cofactors in Helicobacter pylori: pyridoxal 5'-phosphate [Saito 2007]
KM in Helicobacter pylori: 6.2 mM for D-alanine (Vmax 37.9 micromol/min/mg) [Saito 2007]; 100 mM for L-alanine (Vmax 909 micromol/min/mg) [Saito 2007]
kcat in Helicobacter pylori: 37.9 s-1 for D-alanine [Saito 2007]; 632 s-1 for L-alanine [Saito 2007]
Specific activity in Helicobacter pylori: 61.8 µmol/min/mg (in presence of 50 mM L-alanine with a 5.0% yield) [Saito 2007]
Function in Helicobacter pylori: metabolism (important for peptidoglycan biosynthesis) [Priyadarshi 2009]
Subunits in Helicobacter pylori: dimer (2 * 37000, SDS-PAGE) [Saito 2007]
Molecular weight in Helicobacter pylori: 37000 Da (2 * 37000, SDS-PAGE) [Saito 2007]; 68000 Da (gel-filtration analysis) [Saito 2007]
pH optimum in Helicobacter pylori: 8.3 [Saito 2007]
Temperature optimum in Helicobacter pylori: 37 °C [Saito 2007]
Cloning in Helicobacter pylori: expression in Escherichia coli [Saito 2007]
Names used in Helicobacter pylori: alanine racemase [Saito 2007, Priyadarshi 2009]; AlaR [Priyadarshi 2009]

Protein in Candidatus Pelagibacter ubique: metC (Q4FME3) [Ferla 2017]
Natural substrates and products in Candidatus Pelagibacter ubique: L-alanine <=> D-alanine [Ferla 2017]
Substrates and products in Candidatus Pelagibacter ubique: the Pelagibacter ubique cystathionine beta-lyase (CBL, EC 4.4.1.13) also shows a promiscuous alanine racemase (ALR) activity. CBL catalyzes the beta-elimination of cystathionine. The ALR activity of MBP-PuCBL is 40fold lower than its CBL activity [Ferla 2017]
Cofactors in Candidatus Pelagibacter ubique: pyridoxal 5'-phosphate [Ferla 2017]
KM in Candidatus Pelagibacter ubique: Michaelis-Menten steady-state kinetics [Ferla 2017]; 12 mM for L-alanine (recombinant MBP-tagged enzyme, pH 8.0, 37°C) [Ferla 2017]
kcat in Candidatus Pelagibacter ubique: 0.15 s-1 for L-alanine (recombinant MBP-tagged enzyme, pH 8.0, 37°C) [Ferla 2017]
kcat/KM in Candidatus Pelagibacter ubique: 0.0125 mM-1 s-1 for L-alanine (recombinant MBP-tagged enzyme, pH 8.0, 37°C) [Ferla 2017]
Function in Candidatus Pelagibacter ubique: evolution (several bacteria with reduced genomes lack alr, encoding alanine racemase, but contain metC encoding cystathionine beta-lyase (CBL, EC 4.4.1.13), which, in these organisms, is a multifunctional CBL/ALR. CBL activity is no longer required in these bacteria. Primordial-like enzymes may be an essential part of the adaptive strategy associated with streamlining) [Ferla 2017]; metabolism (several bacteria with reduced genomes lack alr, encoding alanine racemase, but contain metC encoding cystathionine beta-lyase (CBL, EC 4.4.1.13) which, in these organisms, is a multifunctional CBL/ALR. CBL activity is no longer required in these bacteria) [Ferla 2017]
pH optimum in Candidatus Pelagibacter ubique: 8 (assay at) [Ferla 2017]
Temperature optimum in Candidatus Pelagibacter ubique: 37 °C (assay at) [Ferla 2017]
Cloning in Candidatus Pelagibacter ubique: gene metC, phylogenetic analysis, the recombinant MBP-tagged enzyme PuCBL is overexpressed in a metC-deficient DELTAmetC Escherichia coli mutant strain and can complement it partially. The enzyme rescues the alanine racemase knockout, Escherichia coli strain MB2795 (DELTAalrDELTAdadX), as quickly as expressing Escherichia coli ALR itself. Attempts to optimize recombinant production of the Pelagibacter ubique enzyme (PuCBL) in a soluble form are unsuccessful [Ferla 2017]
Names used in Candidatus Pelagibacter ubique: ALR [Ferla 2017]; CBL/ALR [Ferla 2017]; cystathionine beta-lyase [Ferla 2017]; MetC [Ferla 2017]; see also EC 4.4.1.13 [Ferla 2017]

Protein in Schizosaccharomyces pombe: alr1 (O59828) [Uo 2001a]
Substrates and products in Schizosaccharomyces pombe: L-2-Aminobutyrate <=> D-2-Aminobutyrate (0.37% of the activity with L-Ala) [Uo 2001a]; L-Ala <=> D-Ala [Uo 2001a]; L-Ser <=> D-Ser (3.7% of the activity with L-Ala) [Uo 2001a]
Cofactors in Schizosaccharomyces pombe: pyridoxal 5'-phosphate (coenzyme) [Uo 2001a]
Inhibitors (-) in Schizosaccharomyces pombe: Sodium borohydride (complete inactivation after dialysis against) [Uo 2001a]
KM in Schizosaccharomyces pombe: 2.4 mM for D-Ala (37°C, pH 9.0) [Uo 2001a]; 5 mM for L-Ala (37°C, pH 9.0) [Uo 2001a]
Subunits in Schizosaccharomyces pombe: monomer (1 * 44000, SDS-PAGE) [Uo 2001a]
Molecular weight in Schizosaccharomyces pombe: 44000 Da (gel filtration) [Uo 2001a]
pH optimum in Schizosaccharomyces pombe: 9 (D-Ala as substrate) [Uo 2001a]; 9.5 (L-Ala as substrate) [Uo 2001a]
Cloning in Schizosaccharomyces pombe: expression in Escherichia coli. Heterologous expression renders Saccharomyces cerevisiae capable of utilization of D-Ala as a nitrogen source but also relieves the yeast from the toxicity of D-Ala [Uo 2001a]
Purification in Schizosaccharomyces pombe: recombinant enzyme [Uo 2001a]

Protein in Methanococcus maripaludis: studied in [Moore 2005, Azam 2016]
Natural substrates and products in Methanococcus maripaludis: L-alanine <=> D-alanine [Azam 2016]
Substrates and products in Methanococcus maripaludis: D-alanine <=> L-alanine [Moore 2005]; L-alanine <=> D-alanine [Moore 2005]
Cofactors in Methanococcus maripaludis: pyridoxal 5'-phosphate (PLP, dependent on) [Azam 2016]
Inhibitors (-) in Methanococcus maripaludis: alafosfalin [Azam 2016]; chlorovinyl glycine [Azam 2016]; D-cycloserine (importance of N2-structural site in cyloserine for bioactivity) [Azam 2016]; O-carbamoyl-D-serine [Azam 2016]
Function in Methanococcus maripaludis: evolution (alanine racemase is a fold type III pyridoxal 5'-phosphate-dependent amino acid racemase enzyme. The genome sequences of methanogenic archaeon, Methanococcus maripaludis reveals the presence of alanine dehydrogenase gene adjacent to genes for alanine racemase and alanine permease, apparently acquired from bacteria) [Azam 2016]; malfunction (growth of the Alr mutant on a mixture of D- and L-alanine is compromised) [Azam 2016]; physiological function (in addition to its function in the utilisation of D-alanine, Alr exhibits a role in protecting the system from inhibition by D-alanine) [Azam 2016]
Variants in Methanococcus maripaludis: in-frame deletion mutation, loss of ability to grow on D-alanine [Moore 2005]
Names used in Methanococcus maripaludis: ALR [Azam 2016]

References:
[Yokoigawa 2001] Yokoigawa, K.; Hirasawa, R.; Ueno, H.; Okubo, Y.; Umesako, S.; Soda, K. Gene cloning and characterization of alanine racemases from Shigella dysenteriae, Shigella boydii, Shigella flexneri, and Shigella sonnei (2001), Biochem. Biophys. Res. Commun., 288, 676-684.
[Seow 1998] Seow, T.K.; Inagaki, K.; Tamura, T.; Soda, K.; Tanaka, H. Alanine racemase from an acidophile, Acidiphilium organovorum: purification and characterization (1998), Biosci. Biotechnol. Biochem., 62, 242-247.
[Uo 2001a] Uo, T.; Yoshimura, T.; Tanaka, N.; Takegawa, K.; Esaki, N. Functional characterization of alanine racemase from Schizosaccharomyces pombe: a eucaryotic counterpart to bacterial alanine racemase (2001), J. Bacteriol., 183, 2226-2233.
[Kim 2000] Kim, S.S.; Yu, Y.G. Molecular cloning of an extremely thermostable alanine racemase from Aquifex pyrophilus and enzymatic characterization of the expressed protein (2000), J. Biochem. Mol. Biol., 33, 82-88.
[Moore 2005] Moore, B.C.; Leigh, J.A. Markerless mutagenesis in Methanococcus maripaludis demonstrates roles for alanine dehydrogenase, alanine racemase, and alanine permease (2005), J. Bacteriol., 187, 972-979.
[Strych 2007] Strych, U.; Davlieva, M.; Longtin, J.P.; Murphy, E.L.; Im, H.; Benedik, M.J.; Krause, K.L. Purification and preliminary crystallization of alanine racemase from Streptococcus pneumoniae (2007), BMC Microbiol., 7, 40.
[Yokoyama 2006] Yokoyama, T.; Mimura, Y.; Sato, M.; Nagahisa, E. Purification and some properties of alanine racemase from the marine gastropod Cellana grata (2006), Fish. Sci., 72, 195-201.
[Halouska 2007] Halouska, S.; Chacon, O.; Fenton, R.J.; Zinniel, D.K.; Barletta, R.G.; Powers, R. Use of NMR metabolomics to analyze the targets of d-cycloserine in mycobacteria: role of d-alanine racemase (2007), J. Proteome Res., 6 (12), 4608 - 4614.
[Saito 2007] Saito, M.; Nishimura, K.; Hasegawa, Y.; Shinohara, T.; Wakabayashi, S.; Kurihara, T.; Ishizuka, M.; Nagata, Y. Alanine racemase from Helicobacter pylori NCTC 11637: purification, characterization and gene cloning (2007), Life Sci., 80, 788-794.
[Priyadarshi 2009] Priyadarshi, A.; Lee, E.H.; Sung, M.W.; Nam, K.H.; Lee, W.H.; Kim, E.E.; Hwang, K.Y. Structural insights into the alanine racemase from Enterococcus faecalis (2009), Biochim. Biophys. Acta, 1794, 1030-1040.
[Im 2011] Im, H.; Sharpe, M.L.; Strych, U.; Davlieva, M.; Krause, K.L. The crystal structure of alanine racemase from Streptococcus pneumoniae, a target for structure-based drug design (2011), BMC Microbiol., 11, 116.
[Nguyen 2013] Nguyen, D.D.; Ngo, H.P.; Hong, M.K.; Pham, T.V.; Lee, J.H.; Lee, J.J.; Kwon, D.B.; Lee, S.H.; Kang, L.W. Expression, crystallization and preliminary X-ray crystallographic analysis of alanine racemase from Acinetobacter baumannii OXA-23 (2013), Acta Crystallogr. Sect. F, 69, 1041-1044.
[Venir 2014] Venir, E.; Del Torre, M.; Cunsolo, V.; Saletti, R.; Musetti, R.; Stecchini, M.L. Involvement of alanine racemase in germination of Bacillus cereus spores lacking an intact exosporium (2014), Arch. Microbiol., 196, 79-85.
[Davis 2014] Davis, E.; Scaletti-Hutchinson, E.; Opel-Reading, H.; Nakatani, Y.; Krause, K.L. The structure of alanine racemase from Acinetobacter baumannii (2014), Acta Crystallogr. Sect. F, 70, 1199-1205 .
[Tassoni 2017] Tassoni, R.; van der Aart, L.T.; Ubbink, M.; van Wezel, G.P.; Pannu, N.S. Structural and functional characterization of the alanine racemase from Streptomyces coelicolor A3(2) (2017), Biochem. Biophys. Res. Commun., 483, 122-128 .
[Azam 2016] Azam, M.A.; Jayaram, U. Inhibitors of alanine racemase enzyme a review (2016), J. Enzyme Inhib. Med. Chem., 31, 517-526 .
[Ferla 2017] Ferla, M.P.; Brewster, J.L.; Hall, K.R.; Evans, G.B.; Patrick, W.M. Primordial-like enzymes from bacteria with reduced genomes (2017), Mol. Microbiol., 105, 508-524 .